Kinetic measurements of one enzymatic reaction
Streptomyces coelicolor: germacradienol synthase (EC 4.2.3.22).
  - forward direction; rate law Michaelis-Menten; recombinant; pH 8.2, 30 °C; concentration(trans,trans-Farnesyl diphosphate) 8e-09 to 1e-06 M, concentration(Mg2+) 0.01 M, concentration(unknown compound) 1.2e-09 M, Km(trans,trans-Farnesyl diphosphate) 6.2e-08 ± 8e-09 M, kcat 0.0062 ± 0.0005 s^-1
  - forward direction; rate law Michaelis-Menten; recombinant; pH 8.2, 30 °C; concentration(trans,trans-Farnesyl diphosphate) 8e-09 to 1e-06 M, kcat 0.0032 ± 0.0004 s^-1, Km(trans,trans-Farnesyl diphosphate) 1.15e-07 ± 1.4e-08 M, concentration(Mg2+) 0.01 M, concentration(unknown compound) 1.2e-09 M

Reaction: H2O + trans,trans-Farnesyl diphosphate <-> Diphosphate + (1E,4S,5E,7R)-Germacra-1(10),5-dien-11-ol (SABIO-RK)